DOLK (Homo sapiens): relations recorded in KEGG
Pathway Commons derived these pairs by rule from the database's reactions. Any PMIDs belong to those reactions, and may not test the pair.

DOLK catalyses a step that follows the step catalysed by ENTPD3; PIGB; PIGV; PNPT1.
DOLK catalyses a step that precedes the step catalysed by ENTPD3; PIGB; PIGV; PNPT1.